MNXR158978: Degradation of IDL

Reaction: ApoB100 (MNXM1092066) + ApoE (MNXM1092070) + 8 cholesterol (MNXM726122) + 8 Rtotal c (MNXM739608) + 8 R total 2 position (MNXM739609) + 8 R total 3 position (MNXM739623) + 8 glycerol (MNXM89612) = 2 Intermediate Density Lipoprotein (MNXM1093229) + 8 H2O (WATER)
Not balanced or not checked.
Compounds:
- ApoB100 (MNXM1092066; biggM:HC00005)
- ApoE (MNXM1092070; biggM:HC00009)
- cholesterol (MNXM726122; chebi:16113), C27H46O, charge 0, SMILES CC(C)CCC[C@@H](C)[C@H]1CC[C@H]2[C@@H]3CC=C4C[C@@H](O)CC[C@]4(C)[C@H]3CC[C@]12C
- Rtotal c (MNXM739608; biggM:Rtotal), CO2*, charge -1, SMILES [*]C(=O)[O-]
- R total 2 position (MNXM739609; biggM:Rtotal2), CO2*, charge -1, SMILES [*]C(=O)[O-]
- R total 3 position (MNXM739623; biggM:Rtotal3)
- glycerol (MNXM89612; chebi:17754), C3H8O3, charge 0, SMILES OCC(O)CO
- Intermediate Density Lipoprotein (MNXM1093229; biggM:idl_hs)
- H2O (WATER; mnx:WATER), H2O, charge 0, SMILES [H]O[H]

The same reaction in each source database:
- BiGG IDL_HSDEG (Degradation of IDL): 4 Glycerol + 4 Rtotal c + 4 R total 2 position + 4 R total 3 position + 4 Chsterol c + 0.5 ApoB100 + 0.5 ApoE = 4 H2O H2O + Intermediate Density Lipoprotein
